# hsa-miR-3692-5p

Organism: Mus musculus
Source: miRTarBase
Content: experimentally tested microRNA to target interactions; genes are those of the organism named

Weak evidence from HITS-CLIP聽, PMID 24038734 (2):
- Ankrd69 (ankyrin repeat domain 69)
- Hmox1 (heme oxygenase 1)
